Reaction: deoxyadlupulone + diphosphate = dimethylallyl diphosphate + 4-prenylphlormethylbutanophenone
Mass and charge balanced.
Compounds:
- deoxyadlupulone (MNXM117860; chebi:134354), C21H30O4, charge 0, SMILES CCC(C)C(=O)C1=C(O)C(CC=C(C)C)=C(O)C(CC=C(C)C)=C1O
- diphosphate (MNXM11; chebi:33019), HO7P2, charge -3, SMILES [H]OP(=O)([O-])OP(=O)([O-])[O-]
- dimethylallyl diphosphate (MNXM132; chebi:57623), C5H9O7P2, charge -3, SMILES CC(C)=CCOP(=O)([O-])OP(=O)([O-])[O-]
- 4-prenylphlormethylbutanophenone (MNXM162635; chebi:134340), C16H22O4, charge 0, SMILES CCC(C)C(=O)C1=C(O)C=C(O)C(CC=C(C)C)=C1O

The same reaction in each source database:
- MetaCyc: prenyl diphosphate + 4-prenylphlormethylbutanophenone => diphosphate + deoxyadlupulone
- Rhea: 4-prenylphlormethylbutanophenone + dimethylallyl diphosphate = deoxyadlupulone + diphosphate
- ModelSEED: DMAPP + 4-prenylphlormethylbutanophenone = PPi + H+ + 4,6--diprenylphlormethylbutanophenone

Names: 2-acyl-4-prenylphloroglucinol 6-prenyltransferase
EC numbers: 2.5.1.137 (2-acyl-4-prenylphloroglucinol 6-prenyltransferase)
Source identifiers: MetaCyc RXN-18445, Rhea 51780, ModelSEED rxn48307
MetaNetX MNXR169743
